OptFlux repository model iBT721: Cysteine Metabolism
Organism: Lactiplantibacillus plantarum WCFS1
2 reactions and 2 genes.

1. serine O acetyltransferase, EC 2.3.1.30
   Acetyl CoA + L Serine ⇌ O Acetyl L serine + CoA  (cytosol)
   Genes: lp_0254

2. cysteine synthase, EC 4.2.99.8
   O Acetyl L serine + Hydrogen sulfide → Acetate + L Cysteine + H  (cytosol)
   Genes: lp_0256

Genes: lp_0256, lp_0254